Pathway figure: The molecular network of differentially expressed proteins in CAVD generated by Ingenuity Pathway Analysis
Paper: Heat shock protein 90 is downregulated in calcific aortic valve disease. Jonna Weisell, et al. BMC Cardiovasc Disord. 2019;19:306. PMC6923932, F4
Automatic matches of the figure's words to Homo sapiens gene names (unchecked): ARMC5, GRK7, STK32B, RPS6KL1, MYLK4, DCLK2, ZNF74, PSKH1, ALPK1, HSP90AA1, G2E3, ZNF215, TSSK2, HSP90AB1, INSRR, KCTD8, MYO3B, PDIA3, DDX59, ZBED4, IL6, TNF, LGALS1, ANXA2, C9, TAGLN, CS

Caption: The molecular network of differentially expressed proteins in CAVD generated by Ingenuity Pathway Analysis. The Ingenuity Pathway Analysis (IPA) Core Analysis-based network displays interactions between proteins that were differentially expressed in stenotic valves as compared to control valves. Up- and down-regulated proteins are in red and green, respectively. Molecules not marked with a color were not altered in the data set but they are possible connections suggested by IPA. Molecules are represented with various shapes that represent the functional class of the gene product. A solid line represents direct interactions and a dashed line represents an indirect interaction. The full names of the molecules are given in Table
